Phosphatidylglycerol biosynthesis in Blochmanniella floridana

Class: Phospholipid metabolism

Sub-pathway: phosphatidylglycerol from CDP-diacylglycerol
Step 1 of 2: CDP-diacylglycerol--glycerol-3-phosphate 3-phosphatidyltransferase, gene pgsA (Bfl415), UniProt Q7VR12, EC 2.7.8.5
  a CDP-1,2-diacyl-sn-glycerol + sn-glycerol 3-phosphate = a 1,2-diacyl-sn-glycero-3-phospho-(1'-sn-glycero-3'-phosphate) + CMP + H(+) [RHEA:12593]
  Location: Cell inner membrane; Multi-pass membrane protein
  Evidence for the pathway: by sequence model
